# IolR regulon

Organism: Arthrobacter chlorophenolicus A6
Source: RegPrecise 3
Regulator type: Transcription factor
Regulation mode: repressor
Size: 7 genes in 4 operons
Method: comparative genomics reconstruction; positions are relative to the first gene's start codon

Regulated operons:
Operon inoC-inoB-inoC
  Site: TTCATGGAGCGCTCCAAATG at -104 (score 5.7)
  inoC (Achl_0113): Predicted inositol ABC transport system, sugar-binding protein
  inoB (Achl_0114): Predicted inositol ABC transport system, permease protein
  inoC (Achl_0115): Predicted inositol ABC transport system, ATP-binding protein
Operon iolR
  Site: TGTTTGGAGCGCTCCATAAA at -66 (score 5.6)
  iolR (Achl_0116): Transcriptional regulator for inositol utilization, LacI family
Operon iolG4-iolE
  Site: TTTATGGAGCGCTCCAAACA at -90 (score 5.6)
  iolG4 (Achl_0117): putative myo-inositol 2-dehydrogenase
  iolE (Achl_0119): Inosose dehydratase (EC 4.2.1.44)
Operon iolG5
  Site: TTATTGGAGCGCTCCATAAT at -18 (score 6.2)
  iolG5 (Achl_0112): putative myo-inositol 2-dehydrogenase

Biological process: Inositol utilization
Regulator family: LacI
Regulator locus tag: Achl_0116
Regulog: IolR - Micrococcineae
